Organism: Yersinia pestis bv. Antiqua (strain Nepal516)

Sub-pathway: 1,4-dihydroxy-2-naphthoate from chorismate
Step 2 of 7: 2-succinyl-5-enolpyruvyl-6-hydroxy-3-cyclohexene-1-carboxylate synthase, gene menD (YPN_2122), UniProt Q1CHS9, EC 2.2.1.9
  isochorismate + 2-oxoglutarate + H(+) = 5-enolpyruvoyl-6-hydroxy-2-succinyl-cyclohex-3-ene-1-carboxylate + CO2 [RHEA:25593]
  Cofactors: Mg(2+), Mn(2+), thiamine diphosphate
  Evidence for the pathway: by sequence model
Step 3 of 7: 2-succinyl-6-hydroxy-2,4-cyclohexadiene-1-carboxylate synthase, gene menH (YPN_2121), UniProt Q1CHT0, EC 4.2.99.20
  5-enolpyruvoyl-6-hydroxy-2-succinyl-cyclohex-3-ene-1-carboxylate = (1R,6R)-6-hydroxy-2-succinyl-cyclohexa-2,4-diene-1-carboxylate + pyruvate [RHEA:25597]
  Function: Catalyzes a proton abstraction reaction that results in 2,5-elimination of pyruvate from 2-succinyl-5-enolpyruvyl-6-hydroxy-3-cyclohexene-1-carboxylate (SEPHCHC) and the formation of 2-succinyl-6-hydroxy-2,4-cyclohexadiene-1-carboxylate (SHCHC).
  Evidence for the pathway: by sequence model
Step 4 of 7: o-succinylbenzoate synthase, gene menC (YPN_2119), UniProt Q1CHT2, EC 4.2.1.113
  (1R,6R)-6-hydroxy-2-succinyl-cyclohexa-2,4-diene-1-carboxylate = 2-succinylbenzoate + H2O [RHEA:10196]
  Cofactors: a divalent metal cation
  Function: Converts 2-succinyl-6-hydroxy-2,4-cyclohexadiene-1-carboxylate (SHCHC) to 2-succinylbenzoate (OSB).
  Evidence for the pathway: by sequence model

Pathway: 1,4-dihydroxy-2-naphthoate biosynthesis (quinol/quinone metabolism) in Yersinia pestis bv. Antiqua (strain Nepal516).
